Acute viral myocarditis
Organism: Homo sapiens. WikiPathways WP4298.
Classified as: CD4-positive, alpha-beta T cell; myocarditis pathway; myocarditis; viral infectious disease; cardiac muscle cell; disease pathway; B cell; cardiomyopathy pathway; professional antigen presenting cell; CD8-positive, alpha-beta T cell

Viral myocarditis is a rare cardiac disease associated with the inflammation and injury of the myocardium. The downstream effects are a product of cooperation between viral processes and both the adaptive as innate host's immune response. Acute appearance of myocarditis is mostly idiopathic, i.e. of unknown origin. Primarily established on clinical observation and limited epidemiologic studies. Most studied cases are coxsackie, adeno and human immunodeficiency virus. Grey compartments describe extracellular matrix. Direct lines indicate downstream effects and dashed lines indicate speculative research.

Steps of the pathway (the order is not curated; it follows the arrows of the diagram):
1. LAMA2 is converted to DAG1-a
2. DAG1-a binds DAG1-B
3. DMD needs DAG1-B
4. DMD leads to Dystrophin deficiency leads to loss of the sarcoglycan complex pre-cursor to DCM
5. DMD leads to Decreased force transmission Increased cell permeability (dashed line)
6. DMD stimulates ACTB
7. Decreased force transmission Increased cell permeability leads to Myocyte dysfunction (dashed line)
8. MYH6 needs Myocyte dysfunction
9. Myocyte dysfunction leads to Enterovirus-induced cardiomyopathy (dashed line)
10. MYH6 is converted to Cardiac antigens
11. Enterovirus-induced cardiomyopathy leads to Degeneration (dashed line)
12. ACTB stimulates Sarcomer
13. Sarcomer stimulates [Striated muscle contraction]
14. Ca²⁺ leads to Ca²⁺
15. glycophosphatidylinositol stimulates CAR CXADR
16. CAR CXADR stimulates PIK3 (PIK3R1)
17. CAR CXADR stimulates ILK
18. CAR CXADR stimulates Tyrosine kinase
19. CAR CXADR stimulates MKK 4/7
20. CAR CXADR stimulates MKK 3/6
21. CAR CXADR stimulates Matrix metalloproteinases
22. CAR CXADR is converted to 135 S A-particle RNA
23. CAR CXADR stimulates SRC (inhibited by Herbimycin A)
24. CAR CXADR leads to Viral entry CVB3 (with Viral genomic RNA)
25. PIK3 (PIK3R1) modifies AKT1
26. AKT1 leads to Viral replication [nucleus]
27. AKT1 inhibits GSK3B
28. GSK3B leads to Suppresses cytopathic effects (with beta catenin pathway)
29. GSK3B inhibits Catenin beta-1 (Ctnnb1)
30. ILK stimulates AKT1
31. Tyrosine kinase modifies GSK3B
32. MKK 4/7 modifies JNK1
33. JNK1 modifies ATF-2 (Atf2) [nucleus]
34. JNK1 modifies c-Jun (Mapk8ip1) [nucleus]
35. MKK 3/6 modifies MAPK1
36. MKK 3/6 modifies SOS1
37. MAPK1 leads to Viral progeny release
38. MAPK1 modifies MK2
39. MK2 modifies hsp27 [nucleus]
40. MK2 modifies reactive oxygen species generators
41. reactive oxygen species generators stimulates NFKB2 [nucleus]
42. reactive oxygen species generators modifies mitochondria (dashed line)
43. mitochondria -> CYCS (transcription/translation)
44. mitochondria -- Mitochondrion
45. mitochondria -> AIF1 (transcription/translation)
46. CYCS stimulates CASP9
47. CYCS stimulates CASP3
48. CYCS cleaves CASP6
49. CYCS cleaves CASP2
50. CYCS cleaves CASP7
51. CASP9 leads to CASP3
52. CASP3 cleaves PARP1
53. CASP3 stimulates (DFFB-45, DFFA/ICAD) (dashed line)
54. PARP1 -> PAR (transcription/translation)
55. PAR stimulates mitochondria
56. (DFFB-45, DFFA/ICAD) stimulates Max. release of progeny virion; Overproduction of fibrofatty tissue in myocardium; Chaotic apoptosis and/or necrosis; DNA fragmentation within nucleus; Inflammation; Symptomatic arrhythmias
57. CASP7 cleaves PARP1
58. AIF1 stimulates Max. release of progeny virion; Overproduction of fibrofatty tissue in myocardium; Chaotic apoptosis and/or necrosis; DNA fragmentation within nucleus; Inflammation; Symptomatic arrhythmias
59. Matrix metalloproteinases is converted to Matrix degradation
60. Matrix metalloproteinases -- 135 S A-particle RNA
61. SRC modifies RAF-1 (inhibited by SOS1; PMID 10196249)
62. RAF-1 modifies MEK 1/2 (catalysed by RASA1)
63. MEK 1/2 modifies (MAPK3, MAPK1)
64. (MAPK3, MAPK1) leads to Viral replication, inactivation of p21ras
65. (MAPK3, MAPK1) is converted to prostaglandin E2
66. prostaglandin E2 stimulates organelle
67. Viral entry CVB3 stimulates endoplasmic reticulum
68. Viral entry CVB3 cleaves CREB1
69. Viral entry CVB3 leads to 2A^PRO
70. Viral entry CVB3 cleaves DAP5 (EIF4G2)
71. Viral entry CVB3 cleaves (p53 (Trp63), CCND1)
72. Viral entry CVB3 stimulates reactive oxygen species generators
73. Viral entry CVB3 leads to CASP8
74. Viral entry CVB3 -> BNIP2 (transcription/translation)
75. endoplasmic reticulum is converted to Ca²⁺
76. CREB1 leads to Enterovirus-induced cardiomyopathy (dashed line)
77. 2A^PRO is converted to DMD
78. 2A^PRO cleaves KRT8
79. 2A^PRO cleaves EIF4G1
80. 2A^PRO cleaves Dystrophin (Dmd)
81. 2A^PRO cleaves CASP3
82. 2A^PRO cleaves PABPC1 [nucleus]
83. KRT8 leads to Loss of mechanical stability of the cell
84. EIF4G1 leads to Host protein synthesis shutoff induction of CPE
85. Dystrophin (Dmd) leads to Host protein synthesis shutoff induction of CPE
86. (p53 (Trp63), CCND1) -- [Proteasome]
87. [Proteasome] leads to Degradation
88. Degradation leads to Cell cycle arrest
89. CASP8 cleaves BH3 Bid
90. CASP8 stimulates CASP3
91. BH3 Bid modifies t-Bid
92. t-Bid stimulates mitochondria
93. BNIP2 stimulates CASP8
94. BNIP2 stimulates CASP9
95. Coxsackie B virus -- CVB3
96. Coxsackie B virus -- CVB1
97. CVB3 is converted to CAR CXADR
98. CVB3 is converted to peptidoglycan muramyl dipeptide
99. CVB3 is converted to Viral antigens
100. CVB1 binds CD55
101. CVB1 stimulates NOD2
102. CVB1 is converted to Viral antigens
103. CD55 binds DAF
104. DAF is converted to FYN
105. DAF is converted to (ABL1, ABL2)
106. FYN modifies CAV1
107. CAV1 leads to Viral entry CVB3
108. NOD2 leads to NF-kB
109. NF-kB leads to IL1 (CASP1):PYCARD:NLRP3 complex
110. ABL2 leads to RAC2
111. RAC2 leads to Actin reorganization (dashed line)
112. Actin reorganization leads to Viral entry CVB3 (dashed line)
113. Adenovirus -- AD2
114. AD2 binds CAR CXADR
115. AD2 is converted to Viral antigens
116. 3C^PRO cleaves RASA1
117. 3C^PRO cleaves EIF4G2
118. 3C^PRO cleaves EIF4G1
119. 3C^PRO -> BAX (transcription/translation)
120. 3C^PRO cleaves CASP3
121. 3C^PRO cleaves PARP1
122. EIF4G2 leads to Host protein synthesis shutoff induction of CPE
123. BAX stimulates mitochondria
124. Antigen presenting cell -- cell
125. HLA-DMA stimulates antigen
126. antigen stimulates PTCRA [nucleus]
127. (BCL2L1, BCL2) inhibits mitochondria
128. CD40LG [nucleus] stimulates TNFRSM5 (Cd40)
129. nucleus leads to TLR5 (dashed line)
130. nucleus leads to TLR3 (dashed line)
131. nucleus leads to TLR4 (dashed line)
132. TLR5 -- Increased expr.
133. TLR3 -- Decreased expr.
134. TLR4 -- Decreased expr.
135. (T cell receptor alpha chain V region, T-cell receptor beta chain V region) leads to nucleus (with Cellular activation)
136. nucleus is converted to Perforin-1 (Prf1)
137. nucleus leads to IL1 (dashed line)
138. nucleus leads to IL2 (dashed line)
139. nucleus leads to IL6 (dashed line)
140. nucleus leads to IL10 (dashed line)
141. nucleus leads to IL12A:IL12B complex (dashed line)
142. nucleus leads to IFNG (dashed line)
143. nucleus leads to ITGAL (dashed line)
144. nucleus leads to TGFB1 (dashed line)
145. Immune-mediated myocyte damage [nucleus] needs Perforin-1 (Prf1)
146. Immune-mediated myocyte damage [nucleus] leads to Enterovirus-induced cardiomyopathy (dashed line)
147. IL1 -- Increased expr. ? Promotes tissue fibrosis ?
148. IL2 -- Increased expr. ? Promotes tissue fibrosis ?
149. IL6 binds JAK1
150. IL6 -- Increased expr. ? Promotes tissue fibrosis ?
151. JAK1 modifies STAT1
152. JAK1 modifies STAT3
153. STAT1 leads to Phosphorylated dimers move to nucleus stimulate gene expression
154. STAT3 leads to Phosphorylated dimers move to nucleus stimulate gene expression
155. IL10 -- Increased expr. ? Promotes tissue fibrosis ?
156. IL12A:IL12B complex -- Increased expr. ? Promotes tissue fibrosis ?
157. IFNG -- Increased expr. ? Promotes tissue fibrosis ?
158. ITGAL -- Increased expr. ? Promotes tissue fibrosis ?
159. TGFB1 -- Increased expr. ? Promotes tissue fibrosis ?
160. TGFB1 stimulates Primary profibrotic cytokine
161. nucleus is converted to IgG
162. nucleus stimulates Herbimycin A
163. Immune-mediated myocyte damage [nucleus] needs IgG
164. IgG -- Virus-specific antibodies
165. (pro-IL-1beta, Pro-IL-18) leads to Mature secreted forms (PMID 24840700)
166. DNA fragmentation within nucleus leads to Chaotic apoptosis and/or necrosis (dashed line)
167. Chaotic apoptosis and/or necrosis leads to Inflammation (dashed line)
168. Inflammation leads to Max. release of progeny virion (dashed line)
169. Inflammation leads to Overproduction of fibrofatty tissue in myocardium (dashed line)
170. Overproduction of fibrofatty tissue in myocardium leads to Symptomatic arrhythmias (dashed line)
171. TICAM1 leads to ITGB2 [nucleus]
172. SOCS1 inhibits JAK1
173. MHC-1 (MICA) stimulates antigen
174. CD80 is converted to Cd28 [nucleus]
175. cd86 is converted to Cd28 [nucleus]
176. Autoreactive antibodies -- IgG
177. HIV-1 -- HIV
178. HIV leads to Myocyte necrosis Fibrosis Myocyte atrophy
179. HIV leads to nucleus (dashed line)
180. HIV binds CD4
181. HIV leads to Macrophage
182. CD4 binds ganglioside GM1
183. CD4 -> TNF-a (transcription/translation)
184. CD4 leads to TNF-a
185. ganglioside GM1 binds CCR5
186. ganglioside GM1 binds CCR3
187. ganglioside GM1 binds CXCR4
188. CCR5 stimulates MMP9
189. CCR3 stimulates MMP9
190. CXCR4 stimulates MMP9
191. TNF-a stimulates CASP9
192. TNF-a stimulates Nitric oxide synthase (NOS1)
193. Macrophage modifies IL6 (PMID 9770555)
194. Macrophage modifies Endothelin-1 (EDN1)
195. HIV-2 -- HIV

Also drawn, without a connecting line: SGCB; SGCG; SGCD; SGCA; BH3 Bid; CAAP1 [nucleus]; MHCII [nucleus]; ENDOG [nucleus]

Gene products (97): SOCS1, NOS1, IFNG, TGFB1, JAK1, STAT1, IL10, IL6, EDN1, STAT3, EIF4G2, CASP8, ACTB, BAX, Atf2, SGCB, ILK, CD4, FYN, MMP9, DAF, RAC2, ABL1, BCL2L1, CASP2, CASP6, CASP7, NOD2, CCR5, TLR3, CYCS, PTCRA, Trp63, TNF, BID, Ctnnb1, CHRAC1, AIF1, CCND1, JNK1, TICAM1, SOS1, MAPK1, RASA1, SRC, SGCA, Cd40, DFFB, GSK3B, AKT1, MICA, CD55, CXADR, SGCD, HLA-DMA, ENDOG, TLR4, CASP1, PYCARD, DFFA, Mapk8ip1, Prf1, PIK3R1, Cd28, ITGAL, LAMA2, CREB1, CXCR4, ITGB2, NFKB2, CASP3, IL12A, KRT8, MYH6, IL2, RAC3, DMD, BCL2, DAG1, TLR5, NLRP3, CASP9, CCR3, Dmd, EIF4G1, SGCG, CD40LG, BNIP2, ABL2, MAPK3, CD80, CAV1, CD86, CAAP1, PARP1, PABPC1, IL12B

Small molecules: ganglioside GM1 (CHEBI:18216), prostaglandin E2 (CHEBI:606564), RAF-1 (HMDB0003213), Herbimycin A (CHEBI:5674), glycophosphatidylinositol (ChEBI 63419), Ca²⁺ (HMDB0000464), PAR, reactive oxygen species generators (CHEBI:70982)

Linked pathways: ECM-receptor interaction; Striated muscle contraction; Myocarditis; Proteasome
Diagram labels: Extracellular matrix; Myocyte; Sarcolemma; Calcium pump; Sarcoplasm; Sarcoglycan complex; Myosin; Nucleus; CVB 1 3 5 can all bind to both CAR and DAF; Dystrophin; CAR/DAF complex; Adjacent cardiomyocytes; AD2 and 5 solely bind the CAR; Formation of caveosomes for CVB3 uptake; CD4*T cell; Type I induced apoptosis; T cell receptor signaling pathway; DNA fragmentation; Apoptotic cardiomyocyte; Apoptosis type I & II; Type II induced apoptosis; CD8*T cell; B cell; HIV-triggered immune-mediated myocarditis
Notes on components:
- DAF: Dispensible for productive replication
- TLR3: low expression
- IL1: IL1 protein family
- TLR4: low expression
- PYCARD: Adaptor protein ASC
- 2A^PRO: Mulders MN, Lipskaya GY, van der Avoort HG, Koopmans MP, Kew OM, van Loon AM. Molecular epidemiology of wild poliovirus type 1 in Europe, the Middle East, and the Indian subcontinent. J Infect Dis 1995;171:1399-1405. 34. Mulders MN, Salminen M, Kalkkinen N, Hovi T. Molecular epidemiology of coxsackievirus B4 and disclosure of the correct VP1/2A(pro) cleavage site: evidence for high genomic diversity and long-term endemicity of distinct genotypes. J Gen Virol 2000;81 Part 3:803-812. 35. Rico-Hesse R, Pallansch MA, Nottay BK, Kew OM. Geographic distribution of wild poliovirus type 1 genotypes. Virology 1987;160:311-322.
- TLR5: high expression
- MAPK3: alternative name ERK1
- MAPK1: alternative name ERK2
Literature for components:
- JAK1: PMID 18357777
- Endothelin-1 (EDN1): PMID 9770555
- prostaglandin E2: PMID 10196249
- BAX: PMID 17195095
- CD4: PMID 9770555, 11679155
- BCL2L1: PMID 17195095
- NOD2: PMID 28912259
- CYCS: PMID 18039131, 9727492
- TNF-a: PMID 15371627, 12379743
- BH3 Bid: PMID 9727492
- peptidoglycan muramyl dipeptide: PMID 19701189
- glycophosphatidylinositol: PMID 9971843, 18039131
- AIF1: PMID 17116881
- JNK1: PMID 18039131
- RASA1: PMID 10196249
- SRC: PMID 18039131, 8985388
- Viral entry CVB3: PMID 17195095, 10756043
- ENDOG: PMID 22160858, 18039131
- PIK3 (PIK3R1): PMID 18039131
- CREB1: PMID 9321539, 9616213
- NFKB2: PMID 18039131
- CASP3: PMID 15177891, 17195095
- KRT8: PMID 10867028
- BCL2: PMID 17195095
- DAP5 (EIF4G2): PMID 17195095
- Macrophage: PMID 9770555
- EIF4G1: PMID 17195095, 15803138
- glycophosphatidylinositol: PMID 9971843
- BH3 Bid: PMID 9727492, 17195095
- CAAP1: PMID 18039131
References:
- Fiala M et al. (2004) HIV-1 induces cardiomyopathyby cardiomyocyte invasion and gp120, Tat, and cytokine apoptotic signaling. Cardiovasc Toxicol. PMID 15371627
- (1986) Detection of Coxsackie-B-virus-specific RNA sequences in myocardial biopsy samples from patients with myocarditis and dilated cardiomyopathy. Lancet. PMID 2871380
- Chau DH et al. (2007) Coxsackievirus B3 proteases 2A and 3C induce apoptotic cell death through mitochondrial injury and cleavage of eIF4GI but not DAP5/p97/NAT1. Apoptosis. PMID 17195095
- Blyszczuk P et al. (2009) Myeloid differentiation factor-88/interleukin-1 signaling controls cardiac fibrosis and heart failure progression in inflammatory dilated cardiomyopathy. Circ Res. PMID 19762681
- Yu SW et al. (2006) Apoptosis-inducing factor mediates poly(ADP-ribose) (PAR) polymer-induced cell death. Proc Natl Acad Sci U S A. PMID 17116881
- Huber M et al. (1997) Tyrosine phosphorylation events during coxsackievirus B3 replication. J Virol. PMID 8985388
- Kania G et al. (2009) Mechanisms of cardiac fibrosis in inflammatory heart disease. Trends Cardiovasc Med. PMID 20447565
- Barbaro G et al. (1998) Incidence of dilated cardiomyopathy and detection of HIV in myocardial cells of HIV-positive patients. Gruppo Italiano per lo Studio Cardiologico dei Pazienti Affetti da AIDS. N Engl J Med. PMID 9770555
- Sabbah A et al. (2009) Activation of innate immune antiviral responses by Nod2. Nat Immunol. PMID 19701189
- Calandria, C. et al. (2004) . PMID 15177891
- Afanasyeva M et al. (2004) Autoimmune myocarditis: cellular mediators of cardiac dysfunction. Autoimmun Rev. PMID 15546794
- Barry WH (1994) Mechanisms of immune-mediated myocyte injury. Circulation. PMID 8181167
- Chau, D. et al. (2007) . PMID 17195095
- He Y et al. (2001) Interaction of coxsackievirus B3 with the full length coxsackievirus-adenovirus receptor. Nat Struct Biol. PMID 11573093
- Wu X et al. (2002) Bax and BH3-domain-only proteins in p53-mediated apoptosis. Front Biosci. PMID 11779719
- Wang, X. et al. (1999) Coxsackievirus and adenovirus receptor cytoplasmic and transmembrane domains are not essential for coxsackievirus and adenovirus infection. J. Virol. PMID 9971843
- Esfandiarei, M. et al. (2008) Molecular Biology and Pathogenesis of Viral Myocarditis; Annual Review of Pathology Mechanisms of Disease. PMID 18039131
- Tschöpe C et al. (2017) NOD2 (Nucleotide-Binding Oligomerization Domain 2) Is a Major Pathogenic Mediator of Coxsackievirus B3-Induced Myocarditis. Circ Heart Fail. PMID 28912259
- Liu QN et al. (2001) Essential role of HIV type 1-infected and cyclooxygenase 2-activated macrophages and T cells in HIV type 1 myocarditis. AIDS Res Hum Retroviruses. PMID 11679155
- Zhang HM et al. (2002) Nip21 gene expression reduces coxsackievirus B3 replication by promoting apoptotic cell death via a mitochondria-dependent pathway. Circ Res. PMID 12089062
- Iizuka N et al. (1987) Complete nucleotide sequence of the genome of coxsackievirus B1. Virology. PMID 3027969
- Seipelt J et al. (2000) 2A proteinase of human rhinovirus cleaves cytokeratin 8 in infected HeLa cells. J Biol Chem. PMID 10867028
- Li H et al. (1998) Cleavage of BID by caspase 8 mediates the mitochondrial damage in the Fas pathway of apoptosis. Cell. PMID 9727492
- Barbaro G (2005) HIV-associated cardiomyopathy etiopathogenesis and clinical aspects. Herz. PMID 16170679
- Badorff C et al. (2000) Enteroviral cardiomyopathy: bad news for the dystrophin-glycoprotein complex. Herz. PMID 10904843
- Bewley MC et al. (1999) Structural analysis of the mechanism of adenovirus binding to its human cellular receptor, CAR. Science. PMID 10567268
- Vařecha M et al. (2012) Endonuclease G interacts with histone H2B and DNA topoisomerase II alpha during apoptosis. Mol Cell Biochem. PMID 22160858
- Zhang Y et al. (1994) Adenovirus inhibition of cell translation facilitates release of virus particles and enhances degradation of the cytokeratin network. J Virol. PMID 7511174
- Esfandiarei M et al. (2008) Molecular biology and pathogenesis of viral myocarditis. Annu Rev Pathol. PMID 18039131
- Marash L et al. (2005) DAP5 and IRES-mediated translation during programmed cell death. Cell Death Differ. PMID 15818401
- Garcia-Dorado, D. et al. (2011) Myocardial edema: A translational view ScienceDirect. DOI 10.1016/j.yjmcc.2012.01.010
- Sutterwala FS et al. (2014) Mechanism of NLRP3 inflammasome activation. Ann N Y Acad Sci. PMID 24840700
- Muckelbauer JK et al. (1995) The structure of coxsackievirus B3 at 3.5 A resolution. Structure. PMID 8591043
- Liu X et al. (1997) DFF, a heterodimeric protein that functions downstream of caspase-3 to trigger DNA fragmentation during apoptosis. Cell. PMID 9108473
- Knowlton KU (2008) CVB infection and mechanisms of viral cardiomyopathy. Curr Top Microbiol Immunol. PMID 18357777
- Bergelson JM et al. (1997) Isolation of a common receptor for Coxsackie B viruses and adenoviruses 2 and 5. Science. PMID 9036860
- Fentzke RC et al. (1998) Dilated cardiomyopathy in transgenic mice expressing a dominant-negative CREB transcription factor in the heart. J Clin Invest. PMID 9616213
- Barbaro G et al. (2001) Pathogenesis of HIV-associated cardiomyopathy. Ann N Y Acad Sci. PMID 11762996
- Twu C et al. (2002) Cardiomyocytes undergo apoptosis in human immunodeficiency virus cardiomyopathy through mitochondrion- and death receptor-controlled pathways. Proc Natl Acad Sci U S A. PMID 12379743
- Huber M et al. (1999) Cleavage of RasGAP and phosphorylation of mitogen-activated protein kinase in the course of coxsackievirus B3 replication. J Virol. PMID 10196249
- Leiden JM (1997) The genetics of dilated cardiomyopathy--emerging clues to the puzzle. N Engl J Med. PMID 9321539
- Holcik M et al. (2005) Translational control in stress and apoptosis. Nat Rev Mol Cell Biol. PMID 15803138
- Henke A et al. (2000) Apoptosis in coxsackievirus B3-caused diseases: interaction between the capsid protein VP2 and the proapoptotic protein siva. J Virol. PMID 10756043